# Xylopinine
KEGG compound C09671
Also called: Norcoralydine

Properties:
* Formula: C21H25NO4
* Exact mass: 355.1784
* Mol weight: 355.43

Classification:
* Phytochemical compounds > Alkaloids > Alkaloids derived from tyrosine > Isoquinoline alkaloids

Cross-references:
* CAS: 523-02-4
* PubChem: 11861
* KNApSAcK: C00001929
* NIKKAJI: J116.909B
